Curated chemical-gene interactions, Comparative Toxicogenomics Database
Organism: Mus musculus

Interactions in context:
- the compound inhibits the reaction [deoxynivalenol results in increased secretion of CCK protein] (PMID 25787141)
- the compound inhibits the reaction [deoxynivalenol results in increased secretion of GCG protein alternative form] (PMID 25787141)
- the compound inhibits the reaction [bisphenol A results in increased expression of IL4 protein] (PMID 12709020)
- the compound inhibits the reaction [nonylphenol results in increased expression of IL4 protein] (PMID 12709020)

Effects on cell and tissue processes:
- [the compound co-treated with Tetrodotoxin co-treated with Calcium] results in decreased monoatomic ion transport, in Ganglia, Spinal, Neurons, Cells, Cultured (PMID 2416944)
- the compound results in decreased monoatomic ion transport, in Ganglia, Spinal, Neurons, Cells, Cultured (PMID 2416944)

Compound: Nitrendipine (MeSH D009568)
